DYNLT2B
Organism: Homo sapiens
Identifier: Q8WW35
Protein name: Dynein light chain Tctex-type protein 2B

Regulation collected from pathway and interaction resources:
- Binding partners, no direction known: DYNLT1 [HINT, HuRI, IntAct; PMID 33961781, 38454149, 32296183]

Intercellular roles and location: intracellular